ZNG1E (COBW domain containing 5)
Signalling relations curated in SPIKE. Organism: Homo sapiens.

Interacts with: UBE2E1 (Y2H) [PMID 17145710]